Pathway figure: Rhizobial mutualism and plant immunity modulation
Paper: Modulation of Plant Defense System in Response to Microbial Interactions. Resna Nishad, et al. Front Microbiol. 2020;11:1298. PMC7350780, F5

Caption: Schematic representation of rhizobial mutualism and plant immunity modulation. Root exudates recruit Rhizobium to the plant root. Flavonoids activate the nod gene transcription factor NodD and enhance nod factor (NF) production and ttsI expression. TtsI expression results in effector molecule production that suppresses the host defense signals. Some effector molecules cause effector-triggered immunity (ETI) in the host. Intracellular receptor for NLR recognizes the effector and activates ETI. NF induces root nodule formation and successful Rhizobium–plant association after interacting with their host receptors (Nod factor receptors, NFRs or Nod factor perception, NFPs). Upon recognition of rhizobial flagellin [microbe-associated molecular patterns (MAMPs)], pattern recognition receptors (PRR) induce microbe-associated molecular pattern-triggered immunity (MTI); however, NF partially suppresses microbe-associated molecular pattern-triggered immunity (MTI) by affecting salicylic acid (SA) production via hormonal cross talk. The plant recognizes Rhizobium as a pathogen and induces MTI, which results in ethylene (ET)-, and jasmonic acid (JA)-dependent defenses. Bacteria secrete 1-aminocyclopropane-1-carboxylic acid (ACC) deaminase enzyme to target the precursor of ET and suppress ET production, thereby affecting ethylene-induced defense. Rhizobium association does not affect the JA-dependent signaling pathway, indicating its major role in induced systemic resistance (ISR) and conferring immunity in distal as well as local cells.
